Proposed biosynthetic pathway of frontalin in MPB
Frontalin pheromone biosynthesis in the mountain pine beetle, Dendroctonus ponderosae, and the role of isoprenyl diphosphate synthases. Christopher I. Keeling, et al. Proc Natl Acad Sci U S A. 2013 Nov 19;110(47):18838-18843. PMC3839684, F1

Proposed biosynthetic pathway of frontalin in MPB. Grandisol in the WPB is proposed to be biosynthesized from geranyl diphosphate. P450, cytochrome P450.
